Organism: Shewanella oneidensis (strain ATCC 700550 / JCM 31522 / CIP 106686 / LMG 19005 / NCIMB 14063 / MR-1)

Sub-pathway: pyridoxine 5'-phosphate from D-erythrose 4-phosphate
Step 1 of 5: D-erythrose-4-phosphate dehydrogenase, gene epd (SO_0931), UniProt Q8EIB2, EC 1.2.1.72
  D-erythrose 4-phosphate + NAD(+) + H2O = 4-phospho-D-erythronate + NADH + 2 H(+) [RHEA:12056]
  Location: Cytoplasm
  Function: Catalyzes the NAD-dependent conversion of D-erythrose 4-phosphate to 4-phosphoerythronate.
  Evidence for the pathway: by sequence model
Step 2 of 5: Erythronate-4-phosphate dehydrogenase, gene pdxB (SO_3071), UniProt Q8ECR2, EC 1.1.1.290
  4-phospho-D-erythronate + NAD(+) = (R)-3-hydroxy-2-oxo-4-phosphooxybutanoate + NADH + H(+) [RHEA:18829]
  Location: Cytoplasm
  Evidence for the pathway: by sequence model
Step 3 of 5: Phosphoserine aminotransferase, gene serC (SO_2410), UniProt Q8EEH2, EC 2.6.1.52
  O-phospho-L-serine + 2-oxoglutarate = 3-phosphooxypyruvate + L-glutamate [RHEA:14329]
  4-(phosphooxy)-L-threonine + 2-oxoglutarate = (R)-3-hydroxy-2-oxo-4-phosphooxybutanoate + L-glutamate [RHEA:16573]
  Cofactors: pyridoxal 5'-phosphate
  Location: Cytoplasm
  Function: Catalyzes the reversible conversion of 3-phosphohydroxypyruvate to phosphoserine and of 3-hydroxy-2-oxo-4-phosphonooxybutanoate to phosphohydroxythreonine.
  Evidence for the pathway: by sequence model
Step 4 of 5: 4-hydroxythreonine-4-phosphate dehydrogenase, gene pdxA (SO_3638), UniProt Q8EB94, EC 1.1.1.262
  4-(phosphooxy)-L-threonine + NAD(+) = 3-amino-2-oxopropyl phosphate + CO2 + NADH [RHEA:32275]
  Cofactors: Zn(2+), Mg(2+), Co(2+)
  Location: Cytoplasm
  Function: Catalyzes the NAD(P)-dependent oxidation of 4-(phosphooxy)-L-threonine (HTP) into 2-amino-3-oxo-4-(phosphooxy)butyric acid which spontaneously decarboxylates to form 3-amino-2-oxopropyl phosphate (AHAP).
  Evidence for the pathway: by sequence model
Step 5 of 5: Pyridoxine 5'-phosphate synthase, gene pdxJ (SO_1351), UniProt Q8EH78, EC 2.6.99.2
  3-amino-2-oxopropyl phosphate + 1-deoxy-D-xylulose 5-phosphate = pyridoxine 5'-phosphate + phosphate + 2 H2O + H(+) [RHEA:15265]
  Location: Cytoplasm
  Function: Catalyzes the complicated ring closure reaction between the two acyclic compounds 1-deoxy-D-xylulose-5-phosphate (DXP) and 3-amino-2-oxopropyl phosphate (1-amino-acetone-3-phosphate or AAP) to form pyridoxine 5'-phosphate (PNP) and inorganic phosphate.
  Evidence for the pathway: by sequence model

Pathway: pyridoxine 5'-phosphate biosynthesis (cofactor biosynthesis) in Shewanella oneidensis (strain ATCC 700550 / JCM 31522 / CIP 106686 / LMG 19005 / NCIMB 14063 / MR-1).
